Organism: Sus scrofa (Pig)

Member: 3 beta-hydroxysteroid dehydrogenase/Delta 5-->4-isomerase, gene HSD3B, UniProt Q9N119, EC 1.1.1.145, 5.3.3.1
  a 3beta-hydroxy-Delta(5)-steroid + NAD(+) = a 3-oxo-Delta(5)-steroid + NADH + H(+) [RHEA:24076]
  a 3-oxo-Delta(5)-steroid = a 3-oxo-Delta(4)-steroid [RHEA:14709]
  Location: Endoplasmic reticulum membrane; Single-pass membrane protein. Mitochondrion membrane; Single-pass membrane protein

Pathway: steroid biosynthesis (lipid metabolism) in Sus scrofa (Pig).
